Pathway: glycerophospholipid metabolism
Organism: Streptococcus sanguinis (strain SK36)

Class: Membrane lipid metabolism

Member: Glycerol-3-phosphate dehydrogenase [NAD(P)+], gene gpsA (SSA_2168), UniProt A3CQT0, EC 1.1.1.94
  dihydroxyacetone phosphate + NADH + H(+) => sn-glycerol 3-phosphate + NAD(+) [RHEA:11092]
  dihydroxyacetone phosphate + NADPH + H(+) => sn-glycerol 3-phosphate + NADP(+) [RHEA:11096]
  Location: Cytoplasm
  Function: Catalyzes the reduction of the glycolytic intermediate dihydroxyacetone phosphate (DHAP) to sn-glycerol 3-phosphate (G3P), the key precursor for phospholipid synthesis.
  Evidence for the pathway: by sequence model
